Organism: Chlamydia trachomatis serovar L2b (strain UCH-1/proctitis)

Member: Bifunctional protein FolD, gene folD (CTLon_0329), UniProt B0BB65, EC 1.5.1.5, 3.5.4.9
  (6R)-5,10-methylene-5,6,7,8-tetrahydrofolate + NADP(+) = (6R)-5,10-methenyltetrahydrofolate + NADPH [RHEA:22812]
  (6R)-5,10-methenyltetrahydrofolate + H2O = (6R)-10-formyltetrahydrofolate + H(+) [RHEA:23700]
  Function: Catalyzes the oxidation of 5,10-methylenetetrahydrofolate to 5,10-methenyltetrahydrofolate and then the hydrolysis of 5,10-methenyltetrahydrofolate to 10-formyltetrahydrofolate.
  Evidence for the pathway: by sequence model
Member: Serine hydroxymethyltransferase, gene glyA (CTLon_0687), UniProt B0BC69, EC 2.1.2.1
  (6R)-5,10-methylene-5,6,7,8-tetrahydrofolate + glycine + H2O = (6S)-5,6,7,8-tetrahydrofolate + L-serine [RHEA:15481]
  Cofactors: pyridoxal 5'-phosphate
  Location: Cytoplasm
  Function: Catalyzes the reversible interconversion of serine and glycine with tetrahydrofolate (THF) serving as the one-carbon carrier. This reaction serves as the major source of one-carbon groups required for the biosynthesis of purines, thymidylate, methionine, and other important biomolecules. Also exhibits THF-independent aldolase activity toward beta-hydroxyamino acids, producing glycine and aldehydes, via a retro-aldol mechanism.
  Evidence for the pathway: by sequence model

Pathway: tetrahydrofolate interconversion (one-carbon metabolism) in Chlamydia trachomatis serovar L2b (strain UCH-1/proctitis).
